Candidate Homo sapiens genes, from OCR of the figure and alias matching: IL1A, IL1B, IL6, TNF, TNFRSF11A, TNFSF11, TNFRSF11B

Caption: The RANK-RANKL-OPG system. Bone metabolism is the result of the balance between bone resorption by osteoclasts and bone formation by osteoblasts. RANK is a transmembrane protein expressed by osteoclast precursors that derive from the colony-forming unit for macrophages (CFU-M). The binding of RANKL, expressed by osteoblasts, stimulates the formation and the activity of the osteoclasts, favoring bone resorption. OPG, an additional soluble protein produced by osteoblasts, prevents the binding between RANK and RANKL, counterbalancing bone resorption. Immune cells such as activated T cells and inflammatory cytokines act synergistically promoting the RANK-RANKL pathway. SARS-Cov-2 could have an additive effect promoting the cytokine storm which promotes bone resorption, but a direct effect of the virus on osteoclastic activation cannot be excluded. From a pharmacological point of view, estrogens and tocilizumab can reduce inflammatory cytokine levels (specially IL-6), whereas denosumab directly inhibits the RANK-RANKL interaction and they all represent potential protective agents against bone resorption
Paper: Bone Metabolism in SARS-CoV-2 Disease: Possible Osteoimmunology and Gender Implications. Gianmaria Salvio, et al. Clin Rev Bone Miner Metab. 2020 Sep 1 :1-7. PMC7459260, F1
Pathway figure: RANK-RANKL-OPG system
